# GTP:RNA guanylyltransferase (DNA-directed)
KEGG reaction R00441
Also called: GTP:RNA guanylyltransferase (RNA-directed)

[Equation]
GTP + RNA <=> Diphosphate + RNA

[Compounds]
- Diphosphate (C00013, H4P2O7)
- GTP (C00044, C10H16N5O14P3)
- RNA (C00046, C10H18O13P2R2(C5H8O6PR)n)

[Substrate-product pairs]
- GTP / RNA (RC02795)

[Enzymes]
- RNA-directed RNA polymerase (EC 2.7.7.48)
- DNA-directed RNA polymerase (EC 2.7.7.6)

[Comment]
- DNA-directed (ec 2.7.7.6)
- RNA-directed (ec 2.7.7.48)
